Putrescine biosynthesis via agmatine pathway in Ectopseudomonas mendocina (strain ymp) (Pseudomonas mendocina)

Class: Amine and polyamine biosynthesis

Sub-pathway: N-carbamoylputrescine from agmatine
Step 1 of 1: Agmatine deiminase, gene aguA (Pmen_0337), UniProt A4XP44, EC 3.5.3.12
  agmatine + H2O = N-carbamoylputrescine + NH4(+) [RHEA:18037]
  Evidence for the pathway: by sequence model
